IRX1: innate immunity interactions
Curated in InnateDB. Organism: Homo sapiens.

- IRX1 interacts with CREB1 (physical association; IRX1 dna). chromatin immunoprecipitation array, lymphocyte, chronic myeloid leukemia cell line, PMID 18160048
- IRX1 interacts with ELAVL1 (physical association; IRX1 rna). anti bait coimmunoprecipitation, epithelial cell, cervical cancer cell line, PMID 19322201
- SMAD2 interacts with IRX1 (physical association). anti bait coimmunoprecipitation, head and neck squamous cell carcinoma cell line, PMID 19934318
- SMAD2 interacts with IRX1 (transcriptional regulation). chromatin immunoprecipitation assay, head and neck squamous cell carcinoma cell line, PMID 19934318